MNXR170610: carnitine--CoA ligase

Reaction: diphosphate (MNXM11) + AMP (MNXM728294) + 4-(trimethylamino)butanoyl-CoA (MNXM738399) = ATP (MNXM3) + CoA (MNXM727276) + 4-(trimethylamino)butanoate (MNXM738927)
Mass and charge balanced.
Compounds:
- diphosphate (MNXM11; chebi:33019), HO7P2, charge -3, SMILES [H]OP(=O)([O-])OP(=O)([O-])[O-]
- AMP (MNXM728294; chebi:456215), C10H12N5O7P, charge -2, SMILES NC1=NC=NC2=C1N=CN2[C@@H]1O[C@H](COP(=O)([O-])[O-])[C@@H](O)[C@H]1O
- 4-(trimethylamino)butanoyl-CoA (MNXM738399; chebi:61513), C28H46N8O17P3S, charge -3, SMILES CC(C)(COP(=O)([O-])OP(=O)([O-])OC[C@H]1O[C@@H](N2C=NC3=C2N=CN=C3N)[C@H](O)[C@@H]1OP(=O)([O-])[O-])[C@@H](O)C(=O)NCCC(=O)NCCSC(=O)CCC[N+](C)(C)C
- ATP (MNXM3; chebi:30616), C10H12N5O13P3, charge -4, SMILES NC1=NC=NC2=C1N=CN2[C@@H]1O[C@H](COP(=O)([O-])OP(=O)([O-])OP(=O)([O-])[O-])[C@@H](O)[C@H]1O
- CoA (MNXM727276; chebi:57287), C21H32N7O16P3S, charge -4, SMILES CC(C)(COP(=O)([O-])OP(=O)([O-])OC[C@H]1O[C@@H](N2C=NC3=C2N=CN=C3N)[C@H](O)[C@@H]1OP(=O)([O-])[O-])[C@@H](O)C(=O)NCCC(=O)NCCS
- 4-(trimethylamino)butanoate (MNXM738927; chebi:16244), C7H15NO2, charge 0, SMILES C[N+](C)(C)CCCC(=O)[O-]
EC numbers: 6.2.1.48 (carnitine--CoA ligase)

The same reaction in each source database:
- Rhea 55960: 4-(trimethylamino)butanoate + ATP + CoA = 4-(trimethylamino)butanoyl-CoA + AMP + diphosphate
